# Diprophylline, ephedrine hydrochloride, papaverine hydrochloride, noscapine and diphenhydramine hydrochloride
KEGG drug D04299
Also called: Asthpyllin (TN)

Properties
  Component: Diprophylline, Ephedrine hydrochloride, Papaverine hydrochloride, Noscapine, Diphenhydramine hydrochloride

Efficacy
  Antiasthmatic

Classification
  Anatomical Therapeutic Chemical (ATC) classification > R RESPIRATORY SYSTEM > R03 DRUGS FOR OBSTRUCTIVE AIRWAY DISEASES > R03D OTHER SYSTEMIC DRUGS FOR OBSTRUCTIVE AIRWAY DISEASES > R03DA Xanthines > R03DA51 Diprophylline, combinations

Comment
  ATC code: R03DA51

Cross-references
  PubChem: 17398047
